Organism: Pseudomonas aeruginosa PAO1
General function: Involved in thiamine biosynthetic process
Specific function: Catalyzes the synthesis of the hydroxymethylpyrimidine phosphate (HMP-P) moiety of thiamine from aminoimidazole ribotide (AIR) in a radical S-adenosyl-L-methionine (SAM)-dependent reaction

Reactions
5-Aminoimidazole ribonucleotide + S-adenosyl-L-methionine => 3 Hydrogen ion + CO + Formic acid + L-Methionine + 5'-Deoxyadenosine + 4-amino-2-methyl-5-phosphomethylpyrimidine

Metabolites
4-Amino-2-methyl-5-phosphomethylpyrimidine; 4-Amino-5-hydroxymethyl-2-methylpyrimidine; 5'-Deoxyadenosine; 5-Aminoimidazole ribonucleotide; CO; Formic acid; Hydrogen ion; L-Methionine; NAD; NADH; S-Adenosylmethionine; Water

Gene Ontology
Process: cellular aromatic compound metabolic process; cellular metabolic process; metabolic process; thiamin and derivative metabolic process; thiamin biosynthetic process; thiamin metabolic process

Protein: Phosphomethylpyrimidine synthase (thiC, PA4973); also called Hydroxymethylpyrimidine phosphate synthase, HMP-P synthase, HMP-phosphate synthase, HMPP synthase, Thiamine biosynthesis protein thiC